MNXR95834: Amylose hydrolysis by alpha-1,4-amylase

Reaction: 100 D-maltose + 100 D-glucose = Amylose (n=300 repeat units, alpha-1,4-glc) + 199 H2O
Not balanced or not checked.

The same reaction in each source database:
- BiGG AMYLe (Amylose hydrolysis by alpha-1,4-amylase): 100 D-Glucose + 100 Maltose C12H22O11 = 199 H2O H2O + Amylose (n=300 repeat units, alpha-1,4-glc)
